# BirA regulon

Organism: Pseudoalteromonas tunicata D2
Source: RegPrecise 3
Regulator type: Transcription factor
Regulation mode: repressor
Size: 5 genes in 2 operons
Method: comparative genomics reconstruction; positions are relative to the first gene's start codon

Regulated operons:
- bioA. Site: TTGTCAACA-(16)-AGTTTACAT at -34 (score 7.9). Genes: bioA (PTD2_19562): Adenosylmethionine-8-amino-7-oxononanoate aminotransferase (EC 2.6.1.62).
- bioB-bioF-bioC-bioD. Site: ATGTAAACT-(16)-TGTTGACAA at -95 (score 7.9). Genes: bioB (PTD2_19567): Biotin synthase (EC 2.8.1.6); bioF (PTD2_19572): 8-amino-7-oxononanoate synthase (EC 2.3.1.47); bioC (PTD2_19577): Biotin biosynthesis protein BioC; bioD (PTD2_19582): Dethiobiotin synthetase (EC 6.3.3.3).

Biological process: Biotin biosynthesis
Effector: Biotin
Regulator family: BirA
Regulator locus tag: PTD2_00522
Regulog: BirA - Alteromonadales
